A lipid-related gene of Macaca mulatta (LIPID MAPS Proteome Database).

Name of this entry: ALG6, asparagine-linked glycosylation 6, alpha-1,3-glucosyltransferase homolog (S. cerevisiae) (Macaca mulatta).